MNXR101557: DMmi13456p

Reaction: 1D-myo-inositol 1,3,4,5,6-pentakisphosphate (MNXM1104075) [side 1] = 1D-myo-inositol 1,3,4,5,6-pentakisphosphate (MNXM1104075) [side 2]
Mass and charge balanced. Transport between compartments.
Compounds:
- 1D-myo-inositol 1,3,4,5,6-pentakisphosphate (MNXM1104075; chebi:57733), C6H7O21P5, charge -10, SMILES O=P([O-])([O-])O[C@@H]1[C@@H](OP(=O)([O-])[O-])[C@H](OP(=O)([O-])[O-])[C@H](O)[C@H](OP(=O)([O-])[O-])[C@H]1OP(=O)([O-])[O-]

The same reaction in each source database:
- BiGG DM_mi13456p_c (DMmi13456p): 1D myo Inositol 1 3 4 5 6 pentakisphosphate C6H7O21P5 [model boundary] = 1D myo Inositol 1 3 4 5 6 pentakisphosphate C6H7O21P5 [cytosol]
- BiGG MI13456Ptn (Inositol 1,3,4,5,6-pentakisphosphate nuclear transport (diffusion)): 1D myo Inositol 1 3 4 5 6 pentakisphosphate C6H7O21P5 [nucleus] = 1D myo Inositol 1 3 4 5 6 pentakisphosphate C6H7O21P5 [cytosol]
- VMH MI13456Ptn: myo-inositol 1,3,4,5,6-pentakisphosphate(10-) [cytosol] => myo-inositol 1,3,4,5,6-pentakisphosphate(10-) [nucleus]
